Reaction: diphosphate + (1Z,4E)-germacrene B = (2E,6E)-farnesyl diphosphate
Mass and charge balanced.
Compounds:
- diphosphate (MNXM11; chebi:33019), HO7P2, charge -3, SMILES [H]OP(=O)([O-])OP(=O)([O-])[O-]
- (1Z,4E)-germacrene B (MNXM1364082; chebi:49693), C15H24, charge 0, SMILES CC(C)=C1C/C=C(\C)CC/C=C(/C)CC1
- (2E,6E)-farnesyl diphosphate (MNXM1363833; chebi:175763), C15H25O7P2, charge -3, SMILES CC(C)=CCC/C(C)=C/CC/C(C)=C/COP(=O)([O-])OP(=O)([O-])[O-]

The same reaction in each source database:
- MetaCyc: (2E,6E)-farnesyl diphosphate => (E,E)-germacrene B + diphosphate

Names: (E,E)-germacrene B synthase
EC numbers: 4.2.3.71 ((E,E)-germacrene B synthase)
Source identifiers: MetaCyc RXN-8553
MetaNetX MNXR198009
